Reaction: demethylmenaquinone-7 + H(+) + NADPH = NADP(+) + 2-demethylmenaquinol-7
Mass and charge balanced.
Compounds:
- demethylmenaquinone-7 (MNXM11332; chebi:183163), C45H62O2, charge 0, SMILES CC(C)=CCC/C(C)=C/CC/C(C)=C/CC/C(C)=C/CC/C(C)=C/CC/C(C)=C/CC/C(C)=C/CC1=CC(=O)C2=C(C=CC=C2)C1=O
- H(+) (MNXM1; mnx:PROTON), H, charge 1, SMILES [H+]
- NADPH (MNXM738702; chebi:57783), C21H26N7O17P3, charge -4, SMILES NC(=O)C1=CN([C@@H]2O[C@H](COP(=O)([O-])OP(=O)([O-])OC[C@H]3O[C@@H](N4C=NC5=C4N=CN=C5N)[C@H](OP(=O)([O-])[O-])[C@@H]3O)[C@@H](O)[C@H]2O)C=CC1
- NADP(+) (MNXM5; chebi:58349), C21H25N7O17P3, charge -3, SMILES NC(=O)C1=CC=C[N+]([C@@H]2O[C@H](COP(=O)([O-])OP(=O)([O-])OC[C@H]3O[C@@H](N4C=NC5=C4N=CN=C5N)[C@H](OP(=O)([O-])[O-])[C@@H]3O)[C@@H](O)[C@H]2O)=C1
- 2-demethylmenaquinol-7 (MNXM8528; chebi:64806), C45H64O2, charge 0, SMILES CC(C)=CCC/C(C)=C/CC/C(C)=C/CC/C(C)=C/CC/C(C)=C/CC/C(C)=C/CC/C(C)=C/CC1=CC(O)=C2C=CC=CC2=C1O

The same reaction in each source database:
- ModelSEED: NADPH + H+ + DMK-7 = NADP + DMKH2-7

Names: quinone reductase; DT-diaphorase; NAD(P)H dehydrogenase; NAD(P)H dehydrogenase (quinone); NAD(P)H menadione reductase; NAD(P)H-quinone dehydrogenase; NAD(P)H-quinone oxidoreductase; NAD(P)H2 dehydrogenase (quinone); NAD(P)H: (quinone-acceptor)oxidoreductase; NAD(P)H: menadione oxidoreductase; NAD(P)H:(quinone-acceptor) oxidoreductase; NAD(P)H:quinone oxidoreductase; NADH-menadione reductase; NQO1; NQOR-RXN.c.metaexp.CPD-12117_CPD-9731_NADP_NADPH; QR1; dehydrogenase, reduced nicotinamide adenine dinucleotide (phosphate, quinone); diaphorase; flavoprotein NAD(P)H-quinone reductase; menadione oxidoreductase; menadione reductase; naphthoquinone reductase; p-benzoquinone reductase; phylloquinone reductase; reduced NAD(P)H dehydrogenase; reduced nicotinamide-adenine dinucleotide (phosphate) dehydrogenase; viologen accepting pyridine nucleotide oxidoreductase; vitamin K reductase; vitamin-K reductase; NQOR-RXN.d.metaexp.CPD-12117_CPD-9731_NADP_NADPH
EC numbers: 1.6.5.2 (NAD(P)H dehydrogenase (quinone))
Source identifiers: ModelSEED rxn36798, ModelSEED rxn36874
MetaNetX MNXR182038
